Reaction: acetyl-CoA (MNXM1104266) + butanoate (MNXM458) = butanoyl-CoA (MNXM1104300) + acetate (MNXM26)
Mass and charge balanced.
Compounds:
- acetyl-CoA (MNXM1104266; chebi:57288), C23H34N7O17P3S, charge -4, SMILES CC(=O)SCCNC(=O)CCNC(=O)[C@H](O)C(C)(C)COP(=O)([O-])OP(=O)([O-])OC[C@H]1O[C@@H](N2C=NC3=C2N=CN=C3N)[C@H](O)[C@@H]1OP(=O)([O-])[O-]
- butanoate (MNXM458; chebi:17968), C4H7O2, charge -1, SMILES CCCC(=O)[O-]
- butanoyl-CoA (MNXM1104300; chebi:57371), C25H38N7O17P3S, charge -4, SMILES CCCC(=O)SCCNC(=O)CCNC(=O)[C@H](O)C(C)(C)COP(=O)([O-])OP(=O)([O-])OC[C@H]1O[C@@H](N2C=NC3=C2N=CN=C3N)[C@H](O)[C@@H]1OP(=O)([O-])[O-]
- acetate (MNXM26; chebi:30089), C2H3O2, charge -1, SMILES CC(=O)[O-]

The same reaction in each source database:
- BiGG: Acetate + Butanoyl-CoA = Acetyl-CoA + Butyrate (n-C4:0)
- KEGG: Butanoyl-CoA + Acetate <=> Butanoic acid + Acetyl-CoA
- MetaCyc: butanoyl-CoA + acetate <=> butanoate + acetyl-CoA
- Rhea: butanoate + acetyl-CoA = butanoyl-CoA + acetate
- ModelSEED: Acetate + Butyryl-CoA = Acetyl-CoA + Butyrate
- VMH: Acetate + Butanoyl-CoA => Acetyl-CoA + Butyrate
- VMH: Acetyl-CoA + Butyrate => Acetate + Butanoyl-CoA

Names: Acetyl-CoA:butyrate-CoA transferase; butanoyl-CoA:acetate CoA-transferase; Butanoyl-CoA:acetate CoA-transferase; R01179; acetate coa-transferase; butyryl coenzyme A transferase; butyryl-CoA:acetate CoA-transferase; propionate CoA-transferase; acetate CoA-transferase
EC numbers: 2.8.3.1 (propionate CoA-transferase); 2.8.3.8 (acetate CoA-transferase)
Source identifiers: BiGG BUTCT, KEGG R01179, MetaCyc R11-RXN, Rhea 30071, ModelSEED rxn00875, VMH BTCOAACCOAT, VMH BUTCT, VMH BUTCTr
MetaNetX MNXR147175
